Cstad (MGI:MGI:1925867)
GO-CAM causal activity model. Organism: Mus musculus.

Annotated activities:
- Cstad has no recorded molecular function [no data found: GO_REF:0000015]
- Cstad acts causally upstream of or within mitochondrial membrane organization [direct assay: PMID 14684732]
Other statements:
- Cstad (located in mitochondrial outer membrane) [direct assay: PMID 14684732]
- Cstad (located in mitochondrion) [high throughput direct assay: PMID 18614015]